Drug: Homosulfamine
KEGG drug D04815
Also called: Mafenide hydrochloride

Properties:
- Formula: (C7H10N2O2S)3. 3HCl. 2H2O
- Exact mass: 702.0901
- Mol weight: 704.11

Efficacy:
- Antibacterial

Class:
- Antibacterial
- DG01787  Sulfonamide antibacterial

Classification:
- Anatomical Therapeutic Chemical (ATC) classification > D DERMATOLOGICALS > D06 ANTIBIOTICS AND CHEMOTHERAPEUTICS FOR DERMATOLOGICAL USE > D06B CHEMOTHERAPEUTICS FOR TOPICAL USE > D06BA Sulfonamides > D06BA03 Mafenide
- Classification of Japanese OTC drugs > Agents for integumentary system > 56 Purulent skin remedies
- Risk category of Japanese OTC drugs > Second-class OTC drugs > Inorganic and organic chemicals > Homosulfamine
- Drug groups > Antibacterial > DG01787  Sulfonamide antibacterial > DG00404  Mafenide
- Antimicrobials > Antibacterials > Folic acid biosynthesis inhibitor > Other sulfonamide

Comment:
- Sulfonamide
- Component of Prones-pasta aroma (TN)
- ATC code: D06BA03
- Chemical structure group: DG00404
- Product (DG00404): D01166<US>
- Product (mixture): D04816<JP>

Cross-references:
- PubChem: 47206605
- LigandBox: D04815
